Curated chemical-gene interactions, Comparative Toxicogenomics Database (part 11 of 21)
Organism: Mus musculus

- [the compound co-treated with Dietary Fats] results in increased expression of IL6 protein (PMID 34749877)
- [the compound co-treated with Diethylhexyl Phthalate co-treated with Dibutyl Phthalate co-treated with butylbenzyl phthalate co-treated with diethyl phthalate co-treated with di-n-octyl phthalate co-treated with diisodecyl phthalate co-treated with diisononyl phthalate] results in increased expression of IL6 mRNA (PMID 35739755)
- [the compound co-treated with INS1 protein co-treated with 1-Methyl-3-isobutylxanthine co-treated with Dexamethasone] affects the expression of IL6 mRNA (PMID 33203037)
- the compound inhibits the reaction [lipopolysaccharide, Escherichia coli O111 B4 results in increased secretion of IL6 protein] (PMID 31416231)
- the compound promotes the reaction [Dietary Fats results in increased expression of IL6 mRNA] (PMID 33254826, 33265944)
- the compound promotes the reaction [OVAL protein results in increased expression of IL6 mRNA] (PMID 27087817)
- the compound promotes the reaction [OVAL protein results in increased secretion of IL6 protein] (PMID 27087817)
- the compound results in increased expression of and results in increased secretion of IL6 protein (PMID 33706241)
- Centella asiatica extract inhibits the reaction [the compound results in increased expression of IL6 protein] (PMID 38042274)
- Cholecalciferol inhibits the reaction [the compound results in increased secretion of IL6 protein] (PMID 32702508)
- [Dietary Fats co-treated with the compound co-treated with Cholesterol] results in increased secretion of IL6 protein (PMID 33239236)
- Fulvestrant inhibits the reaction [the compound results in increased expression of IL6 mRNA] (PMID 28500084)
- Fulvestrant inhibits the reaction [the compound results in increased secretion of IL6 protein] (PMID 25047101)
- PS1145 inhibits the reaction [the compound results in increased expression of IL6 mRNA] (PMID 30149043)
- pyrazolanthrone inhibits the reaction [the compound results in increased expression of IL6 mRNA] (PMID 25047101)
- T 0070907 inhibits the reaction [the compound results in increased expression of IL6 mRNA] (PMID 30149043)
- Tamoxifen inhibits the reaction [the compound inhibits the reaction [lipopolysaccharide, Escherichia coli O111 B4 results in increased secretion of IL6 protein]] (PMID 31416231)
- TLR4 protein affects the reaction [the compound promotes the reaction [Dietary Fats results in increased expression of IL6 mRNA]] (PMID 33254826)
- [the compound co-treated with Tretinoin] results in increased expression of ILDR2 mRNA (PMID 30951980)
- [Dextran Sulfate co-treated with the compound] results in decreased expression of ILK protein (PMID 35999755)
- [the compound co-treated with Tretinoin] results in decreased expression of INHBA mRNA (PMID 30951980)
- [1-Methyl-3-isobutylxanthine co-treated with the compound co-treated with INS protein] results in increased expression of PLIN1 protein (PMID 26820058)
- [1-Methyl-3-isobutylxanthine co-treated with the compound co-treated with INS protein] results in increased expression of PPARG protein (PMID 26820058)
- 2-chloro-5-nitrobenzanilide inhibits the reaction [[the compound co-treated with 1-Methyl-3-isobutylxanthine co-treated with INS protein] results in increased expression of LPL mRNA] (PMID 27273607)
- 2-chloro-5-nitrobenzanilide inhibits the reaction [[the compound co-treated with 1-Methyl-3-isobutylxanthine co-treated with INS protein] results in increased expression of LPL protein] (PMID 27273607)
- [the compound co-treated with 1-Methyl-3-isobutylxanthine co-treated with Dexamethasone co-treated with INS protein] results in increased expression of LPL mRNA (PMID 30665118)
- [the compound co-treated with 1-Methyl-3-isobutylxanthine co-treated with Dexamethasone co-treated with INS protein] results in increased expression of MAPK1 mRNA (PMID 30665118)
- [the compound co-treated with 1-Methyl-3-isobutylxanthine co-treated with Dexamethasone co-treated with INS protein] results in increased expression of MAPK3 mRNA (PMID 30665118)
- [the compound co-treated with 1-Methyl-3-isobutylxanthine co-treated with Dexamethasone co-treated with INS protein] results in increased expression of SLC2A4 mRNA (PMID 30665118)
- [the compound co-treated with 1-Methyl-3-isobutylxanthine co-treated with Dexamethasone co-treated with INS protein] results in increased expression of SREBF1 mRNA (PMID 30665118)
- [the compound co-treated with 1-Methyl-3-isobutylxanthine co-treated with Dexamethasone co-treated with INS protein] results in increased expression of UCP2 mRNA (PMID 30665118)
- [the compound co-treated with 1-Methyl-3-isobutylxanthine co-treated with Dexamethasone co-treated with INS protein] results in increased phosphorylation of MAPK1 protein (PMID 30665118)
- [the compound co-treated with 1-Methyl-3-isobutylxanthine co-treated with Dexamethasone co-treated with INS protein] results in increased phosphorylation of MAPK3 protein (PMID 30665118)
- [the compound co-treated with 1-Methyl-3-isobutylxanthine co-treated with INS protein] results in increased expression of LPL mRNA (PMID 27273607)
- [the compound co-treated with 1-Methyl-3-isobutylxanthine co-treated with INS protein] results in increased expression of LPL protein (PMID 27273607)
- [the compound co-treated with 1-Methyl-3-isobutylxanthine co-treated with INS protein] results in increased expression of PLIN1 mRNA (PMID 27273607)
- [the compound co-treated with 1-Methyl-3-isobutylxanthine co-treated with INS protein] results in increased expression of PPARG mRNA (PMID 27273607)
- the compound inhibits the reaction [[INS protein co-treated with Dexamethasone co-treated with 1-Methyl-3-isobutylxanthine] results in increased abundance of Triglycerides] (PMID 22197818)
- the compound inhibits the reaction [[INS protein co-treated with Dexamethasone co-treated with 1-Methyl-3-isobutylxanthine] results in increased expression of LPL mRNA] (PMID 22197818)
- the compound inhibits the reaction [[INS protein co-treated with Dexamethasone co-treated with 1-Methyl-3-isobutylxanthine] results in increased expression of PPARG mRNA alternative form] (PMID 22197818)
- the compound promotes the reaction [Glucose results in increased secretion of INS protein] (PMID 28774890)
- the compound promotes the reaction [[INS protein co-treated with 1-Methyl-3-isobutylxanthine co-treated with Dexamethasone] results in increased activity of PPARG protein] (PMID 26944108)
- Centella asiatica extract inhibits the reaction [the compound results in increased secretion of INS protein] (PMID 38042274)
- [[INS protein co-treated with 1-Methyl-3-isobutylxanthine co-treated with Dexamethasone] co-treated with the compound] results in increased activity of PPARG protein (PMID 26944108)
- PDX1 protein affects the reaction [the compound promotes the reaction [Glucose results in increased secretion of INS protein]] (PMID 28774890)
- T 0070907 inhibits the reaction [[[INS protein co-treated with 1-Methyl-3-isobutylxanthine co-treated with Dexamethasone] co-treated with the compound] results in increased activity of PPARG protein] (PMID 26944108)
- [1-Methyl-3-isobutylxanthine co-treated with the compound co-treated with INS1 protein] results in increased expression of PLIN1 mRNA (PMID 39842701)
- [1-Methyl-3-isobutylxanthine co-treated with the compound co-treated with INS1 protein] results in increased expression of PPARG mRNA (PMID 39842701)
- [the compound co-treated with INS1 protein co-treated with 1-Methyl-3-isobutylxanthine co-treated with Dexamethasone] affects the expression of PPARG mRNA (PMID 33203037)
- [the compound co-treated with INS1 protein co-treated with 1-Methyl-3-isobutylxanthine co-treated with Dexamethasone] affects the expression of TNF mRNA (PMID 33203037)
- [the compound co-treated with INS1 protein co-treated with 1-Methyl-3-isobutylxanthine co-treated with Dexamethasone] affects the methylation of PPARG promoter (PMID 33203037)
- the compound inhibits the reaction [Glucose results in increased secretion of INS1 protein] (PMID 26512966)
- the compound inhibits the reaction [INS1 protein results in increased metabolism of Glucose] (PMID 26942597)
- the compound inhibits the reaction [Streptozocin results in decreased secretion of INS1 protein] (PMID 29935216)
- the compound promotes the reaction [Dietary Fats results in increased expression of INS1 protein] (PMID 23493373, 33254826, 33265944)
- the compound promotes the reaction [Glucose results in increased secretion of INS1 protein] (PMID 35457000)
- the compound results in decreased expression of and results in decreased secretion of INS1 protein (PMID 27623287)
- the compound results in increased expression of and results in increased secretion of INS1 protein (PMID 16393666, 35457000)
- [Dietary Sucrose co-treated with Dietary Fats co-treated with the compound co-treated with Diethylhexyl Phthalate co-treated with Tetrachlorodibenzodioxin co-treated with 2,4,5,2',4',5'-hexachlorobiphenyl] results in increased secretion of INS1 protein (PMID 30722647)
- [Tetrachlorodibenzodioxin co-treated with 2,4,5,2',4',5'-hexachlorobiphenyl co-treated with Diethylhexyl Phthalate co-treated with the compound] inhibits the reaction [Estrogens deficiency results in increased secretion of INS1 protein] (PMID 29175711)
- Fulvestrant inhibits the reaction [the compound results in increased expression of INS2 protein] (PMID 18446233)
- [Tetrachlorodibenzodioxin co-treated with 2,4,5,2',4',5'-hexachlorobiphenyl co-treated with Diethylhexyl Phthalate co-treated with the compound] results in decreased expression of INSIG1 mRNA (PMID 28433925)
- [Tetrachlorodibenzodioxin co-treated with 2,4,5,2',4',5'-hexachlorobiphenyl co-treated with Diethylhexyl Phthalate co-treated with the compound] results in decreased expression of INSIG2 mRNA (PMID 28433925)
- [Tetrachlorodibenzodioxin co-treated with 2,4,5,2',4',5'-hexachlorobiphenyl co-treated with Diethylhexyl Phthalate co-treated with the compound] results in increased expression of INSR mRNA (PMID 28433925)
- [the compound co-treated with Tretinoin] results in decreased expression of IQSCHFP mRNA (PMID 30951980)
- [Tetrachlorodibenzodioxin co-treated with 2,4,5,2',4',5'-hexachlorobiphenyl co-treated with Diethylhexyl Phthalate co-treated with the compound] results in decreased expression of IRS1 mRNA (PMID 28433925)
- [Streptozocin co-treated with the compound] results in decreased expression of IRS2 mRNA (PMID 29935216)
- [Tetrachlorodibenzodioxin co-treated with 2,4,5,2',4',5'-hexachlorobiphenyl co-treated with Diethylhexyl Phthalate co-treated with the compound] results in decreased expression of IRS2 mRNA (PMID 28433925)
- [the compound co-treated with Tretinoin] results in decreased expression of ISM1 mRNA (PMID 30951980)
- [the compound co-treated with Tretinoin] results in decreased expression of ITGA8 mRNA (PMID 30951980)
- [the compound co-treated with Dietary Fats] results in increased expression of ITGAX mRNA (PMID 34749877)
- the compound promotes the reaction [Dietary Fats results in increased expression of ITGAX mRNA] (PMID 33265944)
- [the compound co-treated with Tretinoin] results in decreased expression of ITGB4 mRNA (PMID 30951980)
- [Dextran Sulfate co-treated with the compound] results in increased expression of ITIH3 protein (PMID 35999755)
- [Dextran Sulfate co-treated with the compound] results in increased expression of ITIH4 protein (PMID 35999755)
- [the compound co-treated with Streptozocin] results in increased expression of ITPR3 mRNA (PMID 29935216)
- the compound affects the expression of and affects the localization of IZUMO1R protein (PMID 28178360)
- Melatonin inhibits the reaction [the compound affects the expression of and affects the localization of IZUMO1R protein] (PMID 28178360)
- LHB protein affects the reaction [the compound results in increased expression of JRK mRNA] (PMID 17706920)
- the compound results in increased expression of and results in increased phosphorylation of JUN protein (PMID 28697429)
- JUN protein promotes the reaction [the compound results in increased expression of NR4A1 mRNA] (PMID 12021184)
- pyrazolanthrone inhibits the reaction [the compound results in increased expression of and results in increased phosphorylation of JUN protein] (PMID 28697429)
- pyrazolanthrone inhibits the reaction [the compound results in increased phosphorylation of JUN protein] (PMID 26209791)
- [potassium bromate co-treated with the compound] affects the expression of KAT2B mRNA (PMID 27082013)
- [XRCC6 gene mutant form results in increased susceptibility to potassium bromate] affects the reaction [[potassium bromate co-treated with the compound] affects the expression of KAT2B mRNA] (PMID 27082013)
- [the compound results in decreased methylation of KCNQ1 intron] which results in decreased abundance of 5-hydroxymethylcytosine (PMID 30044229)
- [the compound co-treated with Tretinoin] results in decreased expression of KCNS3 mRNA (PMID 30951980)
- [the compound co-treated with Tretinoin] results in decreased expression of KDELR3 mRNA (PMID 30951980)
- [NR1H4 gene mutant form affects the susceptibility to the compound] which results in decreased expression of KIFC5C-PS mRNA (PMID 30245210)
- the compound promotes the reaction [Estradiol results in increased expression of KISS1 mRNA] (PMID 24532816)
- [the compound results in increased cleavage of KISS1 protein] which results in increased abundance of KISS1 protein modified form (PMID 36508816)
- KISS1 protein inhibits the reaction [the compound results in decreased expression of LHB protein] (PMID 32407858)
- KISS1R protein promotes the reaction [the compound results in increased expression of LHB mRNA] (PMID 24532816)
- [the compound results in decreased methylation of KLF14 exon] which results in decreased abundance of 5-hydroxymethylcytosine (PMID 30044229)
- Acetylcysteine inhibits the reaction [the compound results in increased expression of KLF4 mRNA] (PMID 36315628)
- LHB protein affects the reaction [the compound results in increased expression of KLHL18 mRNA] (PMID 17706920)
- [the compound co-treated with LIF protein] results in decreased expression of KMT2A mRNA (PMID 30951980)
- [the compound co-treated with LIF protein] results in decreased expression of KMT2D mRNA (PMID 30951980)
- [the compound results in increased susceptibility to Estradiol] which results in decreased expression of KRT7 mRNA (PMID 27312807)
- [the compound co-treated with Tretinoin] results in decreased expression of KRTCAP2 mRNA (PMID 30951980)
- [the compound co-treated with LIF protein] results in decreased expression of LAMA1 mRNA (PMID 30951980)
- [the compound co-treated with Tretinoin] results in decreased expression of LAMC2 mRNA (PMID 30951980)
- coenzyme Q10 inhibits the reaction [the compound results in decreased expression of LAMP2 protein] (PMID 34186417)
- [Dextran Sulfate co-treated with the compound] results in decreased expression of LASP1 protein (PMID 35999755)
- [the compound co-treated with Resveratrol co-treated with Corn Oil] results in increased expression of LCAT mRNA (PMID 36432690)
- [XRCC6 gene mutant form results in increased susceptibility to potassium bromate] affects the reaction [the compound affects the expression of LCN2 mRNA] (PMID 27082013)
- VDAC1 promotes the reaction [the compound results in increased activity of LDHA protein] (PMID 36858637)
- [the compound co-treated with Diethylhexyl Phthalate co-treated with Dibutyl Phthalate co-treated with butylbenzyl phthalate co-treated with diethyl phthalate co-treated with di-n-octyl phthalate co-treated with diisodecyl phthalate co-treated with diisononyl phthalate] results in increased expression of LDLR mRNA (PMID 35739755)
- LDLR protein affects the susceptibility to the compound (PMID 31842455)
- [Tetrachlorodibenzodioxin co-treated with 2,4,5,2',4',5'-hexachlorobiphenyl co-treated with Diethylhexyl Phthalate co-treated with the compound] results in increased expression of LDLRAD3 mRNA (PMID 28433925)
- [the compound co-treated with Tretinoin] results in decreased expression of LDLRAD4 mRNA (PMID 30951980)
- the compound promotes the reaction [Dietary Fats results in increased expression of LEP protein] (PMID 23493373, 33254826, 33265944)
- [Tetrachlorodibenzodioxin co-treated with 2,4,5,2',4',5'-hexachlorobiphenyl co-treated with Diethylhexyl Phthalate co-treated with the compound] results in decreased expression of LEP mRNA (PMID 32784060)
- [Tetrachlorodibenzodioxin co-treated with 2,4,5,2',4',5'-hexachlorobiphenyl co-treated with Diethylhexyl Phthalate co-treated with the compound] results in decreased expression of LEP protein (PMID 32784060)
- [Tetrachlorodibenzodioxin co-treated with 2,4,5,2',4',5'-hexachlorobiphenyl co-treated with Diethylhexyl Phthalate co-treated with the compound] results in increased secretion of LEP protein (PMID 29175711)
- [XRCC6 gene mutant form results in increased susceptibility to potassium bromate] affects the reaction [the compound affects the expression of LGALS12 mRNA] (PMID 27082013)
- [the compound co-treated with Diethylhexyl Phthalate co-treated with diethyl phthalate co-treated with diisononyl phthalate co-treated with di-n-octyl phthalate co-treated with Dibutyl Phthalate co-treated with butylbenzyl phthalate co-treated with diisodecyl phthalate] results in increased secretion of LHB protein (PMID 37364641)
- Drugs, Chinese Herbal inhibits the reaction [the compound results in increased secretion of LHB protein] (PMID 32488702)
- LHB protein affects the reaction [the compound results in decreased expression of MARCKS mRNA] (PMID 17706920)
- LHB protein affects the reaction [the compound results in decreased expression of MS4A6C mRNA] (PMID 17706920)
- LHB protein affects the reaction [the compound results in decreased expression of POC1B mRNA] (PMID 17706920)
- LHB protein affects the reaction [the compound results in decreased expression of PPP1R3A mRNA] (PMID 17706920)
- LHB protein affects the reaction [the compound results in decreased expression of SASS6 mRNA] (PMID 17706920)
- LHB protein affects the reaction [the compound results in decreased expression of TPX2 mRNA] (PMID 17706920)
- LHB protein affects the reaction [the compound results in decreased expression of WDR19 mRNA] (PMID 17706920)
- LHB protein affects the reaction [the compound results in increased expression of PEX2 mRNA] (PMID 17706920)
- Melatonin inhibits the reaction [the compound results in increased expression of LHCGR protein] (PMID 38440074)
- [the compound co-treated with LIF protein] results in decreased expression of COXFA4L2 mRNA (PMID 30951980)
- [the compound co-treated with LIF protein] results in decreased expression of LRP1 mRNA (PMID 30951980)
- [the compound co-treated with LIF protein] results in decreased expression of LRP2 mRNA (PMID 30951980)
- [the compound co-treated with LIF protein] results in decreased expression of MACF1 mRNA (PMID 30951980)
- [the compound co-treated with LIF protein] results in decreased expression of MDN1 mRNA (PMID 30951980)
- [the compound co-treated with LIF protein] results in decreased expression of MED12L mRNA (PMID 30951980)
- [the compound co-treated with LIF protein] results in decreased expression of NBEAL1 mRNA (PMID 30951980)
- [the compound co-treated with LIF protein] results in decreased expression of NFAT5 mRNA (PMID 30951980)
- [the compound co-treated with LIF protein] results in decreased expression of PRR19 mRNA (PMID 30951980)
- [the compound co-treated with LIF protein] results in decreased expression of RPLP2-PS1 mRNA (PMID 30951980)
- [the compound co-treated with LIF protein] results in decreased expression of TWIST1 mRNA (PMID 30951980)
- [the compound co-treated with LIF protein] results in decreased expression of UBR4 mRNA (PMID 30951980)
- [the compound co-treated with LIF protein] results in decreased expression of VWF mRNA (PMID 30951980)
- [the compound co-treated with LIF protein] results in decreased expression of ZBED6 mRNA (PMID 30951980)
- [the compound co-treated with LIF protein] results in increased expression of PBLD1 mRNA (PMID 30951980)
- [the compound co-treated with LIF protein] results in increased expression of PLA2G4B mRNA (PMID 30951980)
- [the compound co-treated with LIF protein] results in increased expression of PPP1R2-PS3 mRNA (PMID 30951980)
- [the compound co-treated with LIF protein] results in increased expression of RNASET2B mRNA (PMID 30951980)
- [the compound co-treated with LIF protein] results in increased expression of TMEM254 mRNA (PMID 30951980)
- Melatonin inhibits the reaction [the compound results in decreased expression of LIG1 mRNA] (PMID 36633214)
- Melatonin inhibits the reaction [the compound results in decreased expression of LIG3 mRNA] (PMID 36633214)
- Melatonin promotes the reaction [the compound results in increased expression of LIG4 mRNA] (PMID 36633214)
- rhosin inhibits the reaction [the compound results in increased phosphorylation of LIMK1 protein] (PMID 39527977)
- Y 27632 inhibits the reaction [the compound results in increased phosphorylation of LIMK1 protein] (PMID 39527977)
- [Tetrachlorodibenzodioxin co-treated with 2,4,5,2',4',5'-hexachlorobiphenyl co-treated with Diethylhexyl Phthalate co-treated with the compound] results in decreased expression of LIPA mRNA (PMID 28433925)
- [Tetrachlorodibenzodioxin co-treated with 2,4,5,2',4',5'-hexachlorobiphenyl co-treated with Diethylhexyl Phthalate co-treated with the compound] results in decreased expression of LIPC mRNA (PMID 28433925)
- [the compound co-treated with Diethylhexyl Phthalate co-treated with Tetrachlorodibenzodioxin co-treated with 2,4,5,2',4',5'-hexachlorobiphenyl] results in increased expression of LIPE mRNA (PMID 30722647)
- [Dietary Fats co-treated with Dietary Sucrose] promotes the reaction [[the compound co-treated with Diethylhexyl Phthalate co-treated with Tetrachlorodibenzodioxin co-treated with 2,4,5,2',4',5'-hexachlorobiphenyl] results in increased expression of LIPE mRNA] (PMID 30722647)
- Acetylcysteine inhibits the reaction [the compound results in increased expression of LONP1 mRNA] (PMID 36315628)
- [the compound co-treated with Tretinoin] results in decreased expression of LOX mRNA (PMID 30951980)
- [the compound co-treated with Tretinoin] results in decreased expression of LOXL1 mRNA (PMID 30951980)
- [the compound co-treated with Tretinoin] results in decreased expression of LOXL2 mRNA (PMID 30951980)
- [Tetrachlorodibenzodioxin co-treated with 2,4,5,2',4',5'-hexachlorobiphenyl co-treated with Diethylhexyl Phthalate co-treated with the compound] results in increased expression of LPGAT1 mRNA (PMID 28433925)
- [Tetrachlorodibenzodioxin co-treated with 2,4,5,2',4',5'-hexachlorobiphenyl co-treated with Diethylhexyl Phthalate co-treated with the compound] results in increased expression of LPIN1 mRNA (PMID 28433925)
- [Tetrachlorodibenzodioxin co-treated with 2,4,5,2',4',5'-hexachlorobiphenyl co-treated with Diethylhexyl Phthalate co-treated with the compound] results in increased expression of LPIN2 mRNA (PMID 28433925)
- [Tetrachlorodibenzodioxin co-treated with 2,4,5,2',4',5'-hexachlorobiphenyl co-treated with Diethylhexyl Phthalate co-treated with the compound] results in decreased expression of LPIN3 mRNA (PMID 28433925)
- 2-(4-morpholinyl)-8-phenyl-4H-1-benzopyran-4-one inhibits the reaction [the compound results in increased expression of LPL mRNA] (PMID 15659569)
- [Dietary Sucrose co-treated with Dietary Fats co-treated with the compound co-treated with Diethylhexyl Phthalate co-treated with Tetrachlorodibenzodioxin co-treated with 2,4,5,2',4',5'-hexachlorobiphenyl] results in increased expression of LPL mRNA (PMID 30722647)
- LRAT gene mutant form affects the susceptibility to the compound (PMID 28123100)
- [LRAT gene mutant form affects the susceptibility to [the compound co-treated with retinol acetate]] which results in increased expression of MGST1 mRNA (PMID 28123100)
- [LRAT gene mutant form affects the susceptibility to [the compound co-treated with retinol acetate]] which results in increased expression of UGT1A1 mRNA (PMID 28123100)
- [Tetrachlorodibenzodioxin co-treated with 2,4,5,2',4',5'-hexachlorobiphenyl co-treated with Diethylhexyl Phthalate co-treated with the compound] results in increased expression of LRP4 mRNA (PMID 28433925)
- [the compound co-treated with Tretinoin] results in decreased expression of LRRC15 mRNA (PMID 30951980)
- [the compound co-treated with Tretinoin] results in decreased expression of LRRK1 mRNA (PMID 30951980)
- [the compound co-treated with Diethylhexyl Phthalate co-treated with Dibutyl Phthalate co-treated with butylbenzyl phthalate co-treated with diethyl phthalate co-treated with di-n-octyl phthalate co-treated with diisodecyl phthalate co-treated with diisononyl phthalate] results in increased expression of LSS mRNA (PMID 35739755)
- [Tetrachlorodibenzodioxin co-treated with 2,4,5,2',4',5'-hexachlorobiphenyl co-treated with Diethylhexyl Phthalate co-treated with the compound] results in decreased expression of LSS mRNA (PMID 28433925)
- [NR1H4 gene mutant form affects the susceptibility to the compound] which results in decreased expression of LTA mRNA (PMID 30245210)
- [Dextran Sulfate co-treated with the compound] results in decreased expression of LTA4H protein (PMID 35999755)
- [NR1H4 gene mutant form affects the susceptibility to the compound] which results in decreased expression of LTB mRNA (PMID 30245210)
- [the compound co-treated with Tretinoin] results in decreased expression of LTBP1 mRNA (PMID 30951980)
- [Dextran Sulfate co-treated with the compound] results in increased expression of LTF protein (PMID 35999755)
- Mifepristone inhibits the reaction [the compound results in decreased expression of LY6E mRNA] (PMID 31566189)
- [the compound co-treated with Tretinoin] results in decreased expression of MAL2 mRNA (PMID 30951980)
- [the compound co-treated with Tretinoin] results in decreased expression of MAN2A1 mRNA (PMID 30951980)
- the compound results in increased expression of and results in increased lipidation of MAP1LC3B protein (PMID 34281243)
- the compound results in increased lipidation of and results in increased localization of MAP1LC3B protein (PMID 38103660)
- Calcitriol promotes the reaction [the compound results in increased expression of MAP1LC3B protein] (PMID 38725370)
- VDR protein promotes the reaction [the compound results in increased expression of MAP1LC3B protein] (PMID 38725370)
- MAP2K3 protein inhibits the reaction [MIR21A mRNA inhibits the reaction [the compound results in increased expression of PPARG mRNA]] (PMID 26996129)
- MAP2K3 protein inhibits the reaction [MIR21A mRNA inhibits the reaction [the compound results in increased expression of PPARG protein]] (PMID 26996129)
- MIR21A mRNA affects the reaction [the compound results in increased expression of MAP2K3 protein] (PMID 26996129)
- 2-(2-amino-3-methoxyphenyl)-4H-1-benzopyran-4-one inhibits the reaction [the compound results in increased phosphorylation of MAPK1 protein] (PMID 28446726)
- [the compound co-treated with Diethylhexyl Phthalate co-treated with Dibutyl Phthalate co-treated with butylbenzyl phthalate co-treated with diethyl phthalate co-treated with di-n-octyl phthalate co-treated with diisodecyl phthalate co-treated with diisononyl phthalate] results in increased expression of MAPK1 protein (PMID 35739755)
- [the compound co-treated with Diethylhexyl Phthalate co-treated with diethyl phthalate co-treated with diisononyl phthalate co-treated with di-n-octyl phthalate co-treated with Dibutyl Phthalate co-treated with butylbenzyl phthalate co-treated with diisodecyl phthalate] results in increased phosphorylation of MAPK1 protein (PMID 37364641)
- the compound inhibits the reaction [Estradiol results in increased phosphorylation of MAPK1 protein] (PMID 20950447)
- the compound inhibits the reaction [Estriol results in increased phosphorylation of MAPK1 protein] (PMID 20950447)
- the compound inhibits the reaction [Estrone results in increased phosphorylation of MAPK1 protein] (PMID 20950447)
- the compound inhibits the reaction [TNFSF11 protein results in increased phosphorylation of and results in increased activity of MAPK1 protein] (PMID 23900028)
- the compound results in increased expression of and affects the phosphorylation of MAPK1 protein (PMID 31011801)
- the compound results in increased phosphorylation of and results in increased activity of MAPK1 protein (PMID 12021184, 24333847)
- [the compound results in increased phosphorylation of and results in increased activity of MAPK1 protein] which results in increased expression of NR4A1 mRNA (PMID 12021184)
- Fulvestrant inhibits the reaction [the compound results in increased activity of MAPK1 protein] (PMID 24495410)
- Fulvestrant inhibits the reaction [the compound results in increased phosphorylation of MAPK1 protein] (PMID 28849599)
- Fulvestrant promotes the reaction [the compound results in increased phosphorylation of MAPK1 protein] (PMID 28446726)
- Ginsenosides inhibits the reaction [the compound results in increased phosphorylation of MAPK1 protein] (PMID 22269103)
- MAPK1 mRNA alternative form affects the susceptibility to the compound (PMID 31020848)
- RTKI cpd inhibits the reaction [the compound results in increased phosphorylation of MAPK1 protein] (PMID 28446726)
- U 0126 inhibits the reaction [the compound results in increased phosphorylation of MAPK1 protein] (PMID 22269103)
- W 7 inhibits the reaction [the compound results in increased phosphorylation of MAPK1 protein] (PMID 24905940)

Compound: bisphenol A (MeSH C006780)
